Malondialdehyde
Daphnia magna, Comparative Toxicogenomics Database, MeSH D008315

Effects on cell and tissue processes:
- [bisphenol A affects lipid oxidation] which results in increased abundance of Malondialdehyde (PMID 36498889)
- [bisphenol AF affects lipid oxidation] which results in increased abundance of Malondialdehyde (PMID 36498889)
- [bisphenol F affects lipid oxidation] which results in increased abundance of Malondialdehyde (PMID 36498889)
